RHEA:21772: mRNA(cytosine(6666)) deaminase

Enzyme classification: EC 3.5.4.36, mRNA(cytosine(6666)) deaminase
Equation: cytidine(6666) in apoB mRNA + H2O + H(+) = uridine(6666) in apoB mRNA + NH4(+)
Left side:
- cytidine(6666) in apoB mRNA: GENERIC:13888; reactive part CMP residue (CHEBI:82748)
- H2O [water]: CHEBI:15377; formula H2O, charge 0; SMILES O
- H(+) [hydron]: CHEBI:15378; formula H, charge 1; SMILES [H+]
Right side:
- uridine(6666) in apoB mRNA: GENERIC:13889; reactive part UMP residue (CHEBI:65315)
- NH4(+) [ammonium]: CHEBI:28938; formula H4N, charge 1; SMILES [NH4+]
Reaction SMILES (left to right): *O[C@H]1[C@@H](O)[C@H](N2C=CC(N)=NC2=O)O[C@@H]1COP(*)(=O)[O-].[H]O[H].[H+]>>*O[C@H]1[C@@H](O)[C@H](N2C=CC(=O)NC2=O)O[C@@H]1COP(*)(=O)[O-].[H][N+]([H])([H])[H]
Status: approved, chemically balanced.
Cross-references: MetaCyc RXN-13994
Specific form of: a cytidine in mRNA + H2O + H(+) = a uridine in mRNA + NH4(+) (RHEA:74355)

Enzymes curated in Swiss-Prot (11 proteins, 8 organisms):
- Homo sapiens (Human): APOBEC1, C->U-editing enzyme APOBEC-1 (P41238; physiological direction left-to-right; experimental; PMID:11727199); APOBEC2, C->U-editing enzyme APOBEC-2 (Q9Y235; experimental; PMID:17187054)
- Monodelphis domestica (Gray short-tailed opossum): APOBEC1, C->U-editing enzyme APOBEC-1 (Q9TUI7; physiological direction left-to-right; experimental; PMID:10373583)
- Oryctolagus cuniculus (Rabbit): APOBEC1, C->U-editing enzyme APOBEC-1 (P47855; physiological direction left-to-right; experimental; PMID:8063816)
- Rattus norvegicus (Rat): Apobec1, C->U-editing enzyme APOBEC-1 (P38483; physiological direction left-to-right; experimental; PMID:8511591)
- Bos taurus (Bovine): APOBEC2, Probable C->U-editing enzyme APOBEC-2 (Q3SYR3; by similarity)
- Mesocricetus auratus (Golden hamster): APOBEC1, C->U-editing enzyme APOBEC-1 (Q9EQP0; physiological direction left-to-right; by similarity)
- Mus musculus (Mouse): Apobec1, C->U-editing enzyme APOBEC-1 (P51908; physiological direction left-to-right; by similarity); Apobec2, C->U-editing enzyme APOBEC-2 (Q9WV35)
- Pongo pygmaeus (Bornean orangutan): APOBEC1, C->U-editing enzyme APOBEC-1 (Q694B3; physiological direction left-to-right; by similarity); APOBEC2, Probable C->U-editing enzyme APOBEC-2 (Q694B4)

Literature: PMID:30844405, PMID:15273326, PMID:8280158, PMID:17187054, PMID:10373583, PMID:12881431, PMID:8063816
